Perillyl aldehyde
KEGG compound C02576
Also called: Perillaldehyde

[Properties]
  Formula: C10H14O
  Exact mass: 150.1045
  Mol weight: 150.22

[Reactions]
  (-)-Perillyl alcohol + NAD+ <=> Perillyl aldehyde + NADH + H+ (R03945, EC 1.1.1.144)
  Perillyl aldehyde + H2O + NAD+ <=> Perillic acid + NADH + H+ (R06366, EC 1.2.1.3)

[Pathways]
  Limonene and pinene degradation (map00903)

[Classification]
  Lipids > PR  Prenol lipids > PR01 Isoprenoids > PR0102 C10 isoprenoids (monoterpenes) > PR010209 Menthane monoterpenoids
  Phytochemical compounds > Terpenoids > Monoterpenoids (C10) > Cyclic monoterpenes

[Cross-references]
  CAS: 2111-75-3
  PubChem: 5571
  ChEBI: 15421
  LIPIDMAPS: LMPR0102090010
  KNApSAcK: C00003050
  J-GLOBAL: J2.142C
